Organism: Pseudomonas aeruginosa PAO1
Location: Unknown
General function: cellular protein modification process
Specific function: phosphohistidine phosphatase activity

Protein: conserved hypothetical protein (PA1616); also called sixA